Organism: Homo sapiens
Source: PhosphoSitePlus regulatory sites

Modified sites with a known effect (1):
- K160 acetylation: ERAMLANkNASLLKS | function: protein degradation; ubiquitination | process: cell differentiation, inhibited; apoptosis, inhibited | PMID 30038266

Protein: PRRX1 (paired related homeobox 1)
Protein type: DNA-binding
UniProt: P54821
